MNXR178313: RXN-9250.c

Reaction: Heliannuol A = (-)-curcuhydroquinone
Not balanced or not checked.
Compounds:
- Heliannuol A (MNXM126389; chebi:174308), C15H22O3, charge 0, SMILES CC1=CC2=C(C=C1O)[C@H](C)CC[C@H](O)C(C)(C)O2
- (-)-curcuhydroquinone (MNXM169473; seedM:cpd28804)

The same reaction in each source database:
- ModelSEED rxn28451 (RXN-9250.c): (-)-curcuhydroquinone = (-)-heliannuol A
